Pathway figure: UV induced signaling pathway involved in premature skin aging
Paper: Potential Use of Seaweed Bioactive Compounds in Skincare—A Review. Valentina Jesumani, et al. Mar Drugs. 2019 Dec;17(12):688. PMC6950024, Figure 2

Caption: UV induced signaling pathway involved in premature skin aging. Mitogen-activated protein kinase (MAPK), matrix metalloproteinase (MMP), nuclear factor kappa-light-chain-enhancer of activated B cells (NF-κB), activator protein 1 (AP-1).
